Reaction: PMF (MNXM01) [side 1] + D-galactose (MNXM1108176) [side 1] = PMF (MNXM01) [side 2] + D-galactose (MNXM1108176) [side 2]
Mass and charge balanced. Transport between compartments.
Compounds:
- PMF (MNXM01; mnx:PMF), H, charge 1, SMILES [H+]
- D-galactose (MNXM1108176; chebi:4139), C6H12O6, charge 0, SMILES OC[C@H]1OC(O)[C@H](O)[C@@H](O)[C@H]1O

The same reaction in each source database:
- MetaCyc: H+ [outside] + D-galactopyranose [outside] <=> H+ [inside] + D-galactopyranose [inside]
- Rhea: D-galactose(in) + H(+)(in) = D-galactose(out) + H(+)(out)
- ModelSEED: H+ [outside] + Galactose [outside] = H+ [inside] + Galactose [inside]
- ModelSEED: H+ [inside] + Galactose [inside] = H+ [outside] + Galactose [outside]

Names: galactose:proton symport; D-galactose transport in via proton symport; D-galactosetransportinviaprotonsymport; GALt2; Galactose:H+ symporter; D-galactose transport in via proton symport (periplasm); GALt2pp; Galactose:H+ symporter, chloroplast; R_GALth

Source identifiers: MetaCyc TRANS-RXN-21, Rhea 29019, ModelSEED rxn05566, ModelSEED rxn08584, ModelSEED rxn34374
MetaNetX MNXR144945
